Pathway figure: Porcine IKKE is involved in the STING-induced type I IFN antiviral response of the cytosolic DNA signaling pathway
Paper: Porcine IKKε is involved in the STING-induced type I IFN antiviral response of the cytosolic DNA signaling pathway. Jia Luo, et al. J Biol Chem. 2023 Oct;299(10):105213. PMC10520887, F9
Text mining of the figure suggests these Homo sapiens genes: IRF3, CGAS, TBK1

Caption: The schematic diagram of pIKKε together with pTBK1 to mediate porcine cGAS–STING pathway–induced type I interferon response. DNA virus infects cells and releases viral nucleic acid into cells. ① cGAS recognizes and binds with the dsDNA, and the activated cGAS utilizes GTP and ATP to synthesize 2′3′-cGAMP. ② 2′3′-cGAMP, as a second messenger, binds with STING and causes its oligomerization and translocation from ER. ③ The oligomerized STING recruits TBK1 as well as IKKε via the conserved TBK1-binding motif (TBM) of C-terminal tail (CTT). ④ Both TBK1 and IKKε are activated and phosphorylate the Ser365 in the conserved pLxIS motif of CTT, allowing recruiting IRF3 on its IRF3 association domain (IAD). ⑤ The phosphorylated IRF3 translocates into cell nucleus to induce the production of type I IFNs. cGAS, cyclic GMP–AMP synthase; ER, endoplasmic reticulum; IFN, interferon; pIKKε, porcine IKKε; pTBK1, phosphorylated TANK-binding kinase 1; STING, stimulator of interferon genes.
